Cancer non-stem cells as a potent regulator of tumor microenvironment: a lesson from chronic myeloid leukemia
Cancer non-stem cells as a potent regulator of tumor microenvironment: a lesson from chronic myeloid leukemia. Naofumi Mukaida, et al. Mol Biomed. 2021 Dec;2:7. PMC8607377, F2

The origin of CSCs. Genetic mutations generate CSCs from tissue resident stem cells or differentiated cells. CSCs can be generated also by cell fusion between normal and cancer cells. Hypoxia induces cancer non-stem cells to display CSC phenotypes by activating hypoxia inducible factor (HIF) or signal transducer and activator of transcription (STAT)3 pathway. Moreover, the interaction between cancer and stromal cells produces various cytokines to activate STAT3/nuclear factor (NF)-κB pathways in both cancer and stromal cells, thereby driving CSC generation from non-CSC populations. Furthermore, CSCs are generated from non-CSC population by the action of a number of EMT-inducing transcription factors such as TWIST, SNAIL, ZEB1, and ZEB2

Text mining of the figure suggests these Homo sapiens genes: STAT3, ZEB1, ZEB2
